Organism: Homo sapiens
Category: Metabolite Pathway / Drug Action

## Compounds and other labels in the diagram
Atracurium

Pathway: Atracurium Drug Metabolism Action Pathway (SMP0144975, PW146643)